# PCDHA9
Organism: Homo sapiens
Protein name: Protocadherin alpha-9

Receptors in cell-cell communication lists:
- ITGB1 (Integrin beta-1): listed by NicheNet v2
- PCDHA9 (Protocadherin alpha-9): listed by CellChatDB v2; PCDH signalling; cell-cell contact; PMID 35253643, 32694982